# Amikacin Action Pathway (new) (SMP0124504, PW125985)

Organism: Homo sapiens
Category: Drug Action

## Summary
Amikacin is a semi-synthetic aminoglycoside antibiotic that is used to treat infections caused by both positive and negative strains of Gram bacteria, as it is considered bacteriocidal. It is commonly administered intravenously or intramuscular injection, and is used to successfully treat bacterial infections caused by Pseudomonas species, Escherichia coli, species of indole-positive Proteus, indole-negative Proteus, Providencia species, Klebsiella-Enterobacter-Serratia species, and Acinetobacter species. Amikacin enters the bacterial cell and interacts in the cytosol with the bacterial ribosome 30S subunit, this interferes with mRNA binding and tRNA acceptor sites which halts protein synthesis. With protein synthesis inhibited this leads to the formation of non-functional and defective peptides. The structure of Amikacin allows it to enter the body and minimize enzymatic deactivation, this is helpful as it reduces bacterial resistance to the drug. 94%-98% of Amikacin is eliminated by the kidneys, relatively unchanged within a 24 hour period. Patients with renal impairment have more difficulty clearing Amikacin and doses have to be adjusted accordingly so no harm comes to the patient. If Amikacin accumulates or too much is administered it can lead to nephrotoxicity, ototoxicity, and neuromuscular blockade. Caution should be taken by patients who are pregnant or breastfeeding as the possible effects of Amikacin on fetal development are unknown and could potentially be harmful.

## Proteins
30S ribosome-binding factor

## Genes in the diagram
rbfA

## Compounds and other labels in the diagram
30S ribosome-binding factor; Acceptor; Amikacin; Bacterial Ribosome; Protein; Ribosome

## References
PMID 30539740